# MYOD1
Organism: Homo sapiens
Identifier: P15172
Protein name: Myoblast determination protein 1

Regulation collected from pathway and interaction resources:
1. CDK2 (Cyclin-dependent kinase 2) inhibits MYOD1 [HPRD, NetworKIN, PhosphoPoint, PhosphoSite, REACH, RLIMS-P, SIGNOR, Sparser, iPTMnet, phosphoELM; PMID 9710583, 10082583, 10942602, 17570479, 10764802, 21902831, 22179841, 25552934, 25751651, 26825227, 33117811]
2. ID1 (DNA-binding protein inhibitor ID-1) inhibits MYOD1 [BioGRID, Cui2007, HINT, HPRD, Lit-BM-17, NetPath, SIGNOR, SPIKE, Wang; PMID 18674781, 12145280, 15029197, 8380166, 9242638, 9528857, 20195544, 1922066]
3. CDK1 (Cyclin-dependent kinase 1) inhibits MYOD1 [PhosphoSite, REACH, RLIMS-P, SIGNOR, Sparser, iPTMnet, phosphoELM; PMID 10082583, 10942602, 14749395, 9710583, 10764802, 17014844, 21902831]
4. CREBBP (Histone lysine acetyltransferase CREBBP) activates MYOD1 [HINT, HPRD, HPRD-phos, SIGNOR, SPIKE, Wang; PMID 10944526, 11463815, 12154097, 9001254, 2176177, 9238849, 16713569]
5. TCF3 (Transcription factor E2-alpha) activates MYOD1 [BioGRID, DIP, HINT, HPRD, Lit-BM-17, SIGNOR; PMID 9184158, 10915743, 9050988, 9242638, 1649701, 9001211]
6. EP300 (Histone acetyltransferase p300) activates MYOD1 [HINT, HPRD, HPRD-phos, SIGNOR, Wang; PMID 10944526, 12665587, 8621548, 9001254, 9862959]
7. KAT2B (Histone acetyltransferase KAT2B) activates MYOD1 [HINT, HPRD, HPRD-phos, SIGNOR, SPIKE, Wang; PMID 10619020, 10944526, 12887892, 9659901, 17145710]
8. HDAC1 (Histone deacetylase 1) inhibits MYOD1 [BioGRID, HINT, HPRD, SIGNOR, SPIKE; PMID 20124407, 11285237, 11684023, 16713569]
9. ID2 (DNA-binding protein inhibitor ID-2) inhibits MYOD1 [BioGRID, Cui2007, HINT, HPRD, Lit-BM-17, NetPath, SIGNOR, SPIKE, Wang; PMID 21209940, 9242638, 1922066, 8380166]
10. ABL1 (Tyrosine-protein kinase ABL1) inhibits MYOD1 [REACH, SIGNOR, SPIKE, iPTMnet, phosphoELM; PMID 12415271, 26998525, 20841568]
11. CDK4 (Cyclin-dependent kinase 4) inhibits MYOD1 [BioGRID, HINT, HPRD, Lit-BM-17, PhosphoPoint, SIGNOR, phosphoELM; PMID 10601020, 10022835, 21902831]
12. PRKCA (Protein kinase C alpha type) inhibits MYOD1 [HPRD, NetworKIN, PhosphoPoint, PhosphoSite, SIGNOR, iPTMnet, phosphoELM; PMID 1335366, 11025438, 17570479]
13. RB1 (Retinoblastoma-associated protein) activates MYOD1 [HINT, HPRD, SIGNOR; PMID 11285237, 8381715, 21902831]
14. CCNB1+CDK1 complex inhibits MYOD1 [SIGNOR; PMID 14749395, 21902831]
15. CSRP3 (Cysteine and glycine-rich protein 3) activates MYOD1 [HINT, HPRD, Lit-BM-17, SIGNOR; PMID 24860983, 9234731]
16. FBXO32 (F-box only protein 32) inhibits MYOD1 [Lit-BM-17, SIGNOR; PMID 15531760, 19319192]
17. HSP90AA1 (Heat shock protein HSP 90-alpha) activates MYOD1 [HPRD, SPIKE; PMID 1406681, 18266962]
18. MEF2A (Myocyte-specific enhancer factor 2A) activates MYOD1 [Cui2007, HPRD, SIGNOR, Wang; PMID 8548800, 9418854]
19. MEF2C (Myocyte-specific enhancer factor 2C) activates MYOD1 [BioGRID, HINT, Lit-BM-17, SIGNOR, Wang; PMID 9418854, 15743821]
20. PBX1 (Pre-B-cell leukemia transcription factor 1) activates MYOD1 [SIGNOR, SPIKE; PMID 15149596, 20195544]
21. SIRT2 (NAD-dependent protein deacetylase sirtuin-2) inhibits MYOD1 [SIGNOR, SPIKE; PMID 12887892, 17145710]
22. STAT3 (Signal transducer and activator of transcription 3) inhibits MYOD1 [HPRD, SPIKE, Wang; PMID 12947115, 16713569]
23. CCND1+CDK4 complex inhibits MYOD1 [SIGNOR; PMID 21902831]
24. CCNE2+CDK2 complex inhibits MYOD1 [SIGNOR; PMID 21902831]
25. CDK9 (Cyclin-dependent kinase 9) acts on MYOD1 [REACH, phosphoELM; PMID 32903585]
26. CHD2 (ATP-dependent chromatin remodeler CHD2) activates MYOD1 [SIGNOR; PMID 29962935]
27. CREBBP+EP300 complex activates MYOD1 [SIGNOR; PMID 10944526]
28. CTNNB1 (Catenin beta-1) activates MYOD1 [SIGNOR; PMID 18316399]
29. CUL1+RBX1+SKP1 complex inhibits MYOD1 [SIGNOR; PMID 19319192]
30. DDX17+DDX5 complex activates MYOD1 [SIGNOR; PMID 17011493]
31. HUWE1 (E3 ubiquitin-protein ligase HUWE1) inhibits MYOD1 [SIGNOR; PMID 22277673]
32. KAT5 (Histone acetyltransferase KAT5) activates MYOD1 [SIGNOR; PMID 21936881]
33. MAP2K1 (Dual specificity mitogen-activated protein kinase kinase 1) acts on MYOD1 [RLIMS-P, Sparser, iPTMnet; PMID 21454680]
34. MAPK12 (Mitogen-activated protein kinase 12) activates MYOD1 [PhosphoSite, SIGNOR, iPTMnet; PMID 20026657]
35. MDFI (MyoD family inhibitor) inhibits MYOD1 [Lit-BM-17, SIGNOR; PMID 8797820]
36. MOS (Proto-oncogene serine/threonine-protein kinase mos) acts on MYOD1 [HPRD, Lit-BM-17, PhosphoPoint; PMID 9001211]
37. NFKB1+RELA complex inhibits MYOD1 [SIGNOR; PMID 20219869]
38. NR2F2 (COUP transcription factor 2) inhibits MYOD1 [HPRD, SIGNOR, SPIKE; PMID 9826778]
39. PHB2 (Prohibitin-2) inhibits MYOD1 [HPRD, Lit-BM-17, SIGNOR; PMID 15173318]
40. PTGS2 (Prostaglandin G/H synthase 2) activates MYOD1 [SIGNOR; PMID 20219869]
41. SIRT1 (NAD-dependent protein deacetylase sirtuin-1) inhibits MYOD1 [SIGNOR; PMID 12887892]
42. SMAD3 (SMAD family member 3) inhibits MYOD1 [HPRD, SIGNOR; PMID 11711431]
43. SMAD3+SMAD4 complex inhibits MYOD1 [SIGNOR; PMID 12244043]
44. SMARCD3 (SWI/SNF-related matrix-associated actin-dependent regulator of chromatin subfamily D member 3) activates MYOD1 [SIGNOR; PMID 22068056]
45. TBX2 (T-box transcription factor TBX2) inhibits MYOD1 [SIGNOR; PMID 24470334]
46. WWTR1 (WW domain-containing transcription regulator protein 1) activates MYOD1 [SIGNOR; PMID 20466877]
47. ZFP36 (mRNA decay activator protein ZFP36) inhibits MYOD1 [SIGNOR; PMID 25815583]
48. Signalling regulators without a cited paper, each activates MYOD1: AKT1, MAPK14, PAK1, PCNA [Wang]
49. Signalling regulators without a cited paper, each acts on MYOD1: CDK10, CDK11B, CDK12, CDK13, CDK16, CDK17, CDK18, CDK19, CDK20, CDK3, CDK5, CDK6, CDK7, CDK8 [phosphoELM]; PRKCB, PRKCD, PRKCE, PRKCG [HPRD, PhosphoSite, phosphoELM]
50. Signalling regulators without a cited paper, each inhibits MYOD1: SFRP2 [Wang]
51. MYOD1 (Myoblast determination protein 1) induces transcription of MYOD1 [ExTRI, NTNU.Curated; PMID 10805738, 11223032, 11751456, 11948187, 12802082, 1310896, 1321827, 1328872, 1581290, 18215268, 19723510, 19723804, 20004191, 20956306, 2167198, 22153073, 22242125, 22513369, 22814845, 23038733, 2560751, 7629148, 7664340, 8036150, 8119948, 8120060, 8621548, 9056669, 9804168]
52. MYOG (Myogenin) induces transcription of MYOD1 [ExTRI, NTNU.Curated; PMID 12578986, 14732408, 1718977, 20026657, 20978076, 22814845, 2560751, 7852366]
53. PAX3 (Paired box protein Pax-3) induces transcription of MYOD1 [ExTRI, GEREDB, SIGNOR, TFactS; PMID 10529415, 11262400, 14732408, 18508329, 18854138, 20605921, 20978076]
54. JUN (Transcription factor Jun) represses transcription of MYOD1 [ExTRI, GEREDB, NTNU.Curated; PMID 1310896, 1313772, 19723510, 2167198, 8120060, 8264634]
55. MYF5 (Myogenic factor 5) induces transcription of MYOD1 [ExTRI, GEREDB, NTNU.Curated; PMID 10101129, 12500905, 14724123, 14732408, 15367664, 20978076]
56. FOSB+JUN complex represses transcription of MYOD1 [ExTRI, GEREDB, NTNU.Curated; PMID 1310896, 19723510, 8120060, 8264634]
57. FOSB+JUNB complex represses transcription of MYOD1 [ExTRI, GEREDB, NTNU.Curated; PMID 1310896, 19723510, 8120060, 8264634]
58. FOSB+JUND complex represses transcription of MYOD1 [ExTRI, GEREDB, NTNU.Curated; PMID 1310896, 19723510, 8120060, 8264634]
59. FOSL1+JUN complex represses transcription of MYOD1 [ExTRI, GEREDB, NTNU.Curated; PMID 1310896, 19723510, 8120060, 8264634]
60. FOSL1+JUNB complex represses transcription of MYOD1 [ExTRI, GEREDB, NTNU.Curated; PMID 1310896, 19723510, 8120060, 8264634]
61. FOSL1+JUND complex represses transcription of MYOD1 [ExTRI, GEREDB, NTNU.Curated; PMID 1310896, 19723510, 8120060, 8264634]
62. FOSL2+JUN complex represses transcription of MYOD1 [ExTRI, GEREDB, NTNU.Curated; PMID 1310896, 19723510, 8120060, 8264634]
63. FOSL2+JUNB complex represses transcription of MYOD1 [ExTRI, GEREDB, NTNU.Curated; PMID 1310896, 19723510, 8120060, 8264634]
64. FOSL2+JUND complex represses transcription of MYOD1 [ExTRI, GEREDB, NTNU.Curated; PMID 1310896, 19723510, 8120060, 8264634]
65. FOS+JUN complex represses transcription of MYOD1 [ExTRI, GEREDB, NTNU.Curated; PMID 1310896, 19723510, 8120060, 8264634]
66. FOS+JUNB complex represses transcription of MYOD1 [ExTRI, GEREDB, NTNU.Curated; PMID 1310896, 19723510, 8120060, 8264634]
67. FOS+JUND complex represses transcription of MYOD1 [ExTRI, GEREDB, NTNU.Curated; PMID 1310896, 19723510, 8120060, 8264634]
68. JUN complex represses transcription of MYOD1 [ExTRI, GEREDB, NTNU.Curated; PMID 1310896, 19723510, 8120060, 8264634]
69. JUNB complex represses transcription of MYOD1 [ExTRI, GEREDB, NTNU.Curated; PMID 1310896, 19723510, 8120060, 8264634]
70. JUNB+JUND complex represses transcription of MYOD1 [ExTRI, GEREDB, NTNU.Curated; PMID 1310896, 19723510, 8120060, 8264634]
71. JUND complex represses transcription of MYOD1 [ExTRI, GEREDB, NTNU.Curated; PMID 1310896, 19723510, 8120060, 8264634]
72. JUN+JUNB complex represses transcription of MYOD1 [ExTRI, GEREDB, NTNU.Curated; PMID 1310896, 19723510, 8120060, 8264634]
73. JUN+JUND complex represses transcription of MYOD1 [ExTRI, GEREDB, NTNU.Curated; PMID 1310896, 19723510, 8120060, 8264634]
74. PAX7 (Paired box protein Pax-7) induces transcription of MYOD1 [GEREDB, SIGNOR, TFactS; PMID 15501225, 17548510, 18508329, 18854138]
75. SRF (Serum response factor) induces transcription of MYOD1 [ExTRI, GEREDB, NTNU.Curated, Pavlidis2021; PMID 17377068, 23406902, 8744946, 9658178]
76. MSX1 (Homeobox protein MSX-1) represses transcription of MYOD1 [ExTRI, GEREDB, NTNU.Curated, SIGNOR; PMID 10529415, 15192231, 7664340]
77. SP1 (Transcription factor Sp1) induces transcription of MYOD1 [ExTRI, TFactS; PMID 10082523, 1662816, 8120060]
78. CTNNB1 (Catenin beta-1) induces transcription of MYOD1 [Pavlidis2021, TFactS; PMID 15031118, 18948405]
79. FOXO1 (Forkhead box protein O1) induces transcription of MYOD1 [ExTRI, GEREDB, NTNU.Curated; PMID 17717603, 17922034]
80. NOTCH1 (Neurogenic locus notch homolog protein 1) represses transcription of MYOD1 [TFactS; PMID 10066785, 12050162]
81. PITX2 (Pituitary homeobox 2) induces transcription of MYOD1 [ExTRI, GEREDB, SIGNOR; PMID 20978076, 21035439]
82. POU5F1 (POU domain, class 5, transcription factor 1) represses transcription of MYOD1 [ExTRI, NTNU.Curated, Pavlidis2021; PMID 21425413, 22153073]
83. CREB1 (Cyclic AMP-responsive element-binding protein 1) induces transcription of MYOD1 [SIGNOR; PMID 21902831]
84. E2F1 (Transcription factor E2F1) represses transcription of MYOD1 [ExTRI, GEREDB, NTNU.Curated, PAZAR, DoRothEA confidence D; PMID 8872611]
85. EID2B (EP300-interacting inhibitor of differentiation 2B) represses transcription of MYOD1 [GOA; PMID 15970276]
86. ESR1 (Estrogen receptor) induces transcription of MYOD1 [ExTRI, NTNU.Curated; PMID 19723510]
87. FOXO3 (Forkhead box protein O3) induces transcription of MYOD1 [SIGNOR, TFactS; PMID 18854138]
88. HES1 (Transcription factor HES-1) represses transcription of MYOD1 [SIGNOR; PMID 10066785]
89. NFIA (Nuclear factor 1 A-type) induces transcription of MYOD1 [SIGNOR; PMID 32991581]
90. NOTCH1+NOTCH2+RBPJ complex represses transcription of MYOD1 [SIGNOR; PMID 10066785]
91. NOTCH1+NOTCH3+RBPJ complex represses transcription of MYOD1 [SIGNOR; PMID 10066785]
92. NOTCH1+NOTCH4+RBPJ complex represses transcription of MYOD1 [SIGNOR; PMID 10066785]
93. NOTCH1+RBPJ complex represses transcription of MYOD1 [SIGNOR; PMID 10066785]
94. NR2F2 (COUP transcription factor 2) induces transcription of MYOD1 [GEREDB, TFe, DoRothEA confidence A; PMID 7753622]
95. STAT3 (Signal transducer and activator of transcription 3) induces transcription of MYOD1 [SIGNOR; PMID 25194572]
96. TCF23 (Transcription factor 23) represses transcription of MYOD1 [GOA; PMID 10652346]
97. TCF7L2 (Transcription factor 7-like 2) induces transcription of MYOD1 [TFactS; PMID 18948405]
98. USF1 (Upstream stimulatory factor 1) represses transcription of MYOD1 [ExTRI, NTNU.Curated; PMID 9056669]
99. hsa-miR-1-3p targets the mRNA of MYOD1 [ncRDeathDB; PMID 20956382]
100. hsa-miR-1-5p targets the mRNA of MYOD1 [ncRDeathDB; PMID 20956382]
101. hsa-miR-206 targets the mRNA of MYOD1 [ncRDeathDB; PMID 20956382]
102. Small molecules without a cited paper, each acts on MYOD1: 2733526, 31703, 444795, 5311128 [CancerDrugsDB]
103. Phosphorylation at Ser5 by CDK1 [KEA, REACH, RLIMS-P, SIGNOR, phosphoELM; PMID 14749395, 17014844]
104. Phosphorylation at Tyr30 by ABL1 [KEA, REACH, SIGNOR; PMID 12415271, 26998525]
105. Acetylation at Lys99 by KAT2B [HPRD; PMID 10619020, 10944526, 9659901]; CREBBP [HPRD; PMID 10944526]; EP300 [HPRD; PMID 10944526]
106. Acetylation at Lys102 by KAT2B [HPRD; PMID 10619020, 10944526, 9659901]; CREBBP [HPRD; PMID 10944526]; EP300 [HPRD; PMID 10944526]
107. Acetylation at Lys104 by KAT2B [HPRD; PMID 10619020, 10944526, 9659901]; CREBBP [HPRD; PMID 10944526]; EP300 [HPRD; PMID 10944526]
108. Phosphorylation at Thr115 by PRKCA [HPRD, KEA, PhosphoSite, SIGNOR, phosphoELM; PMID 11025438, 1335366, 17570479]; PRKCB [HPRD, PhosphoSite, phosphoELM]; PRKCG [HPRD, PhosphoSite, phosphoELM]; PRKCD [HPRD, PhosphoSite, phosphoELM]; PRKCE [HPRD, PhosphoSite, phosphoELM]
109. Phosphorylation at Ser200 by CDK2 [HPRD, KEA, REACH, RLIMS-P, SIGNOR, Sparser; PMID 10082583, 10942602, 17570479, 9710583, 10764802, 21902831, 22179841, 25552934, 25751651, 26825227, 33117811]; CDK1 [KEA, REACH, RLIMS-P, SIGNOR, Sparser, phosphoELM; PMID 10082583, 10942602, 14749395, 9710583, 10764802, 17014844, 21902831]; CCNB1 [SIGNOR; PMID 14749395, 21902831]; MAPK12 [PhosphoSite, SIGNOR; PMID 20026657]; CCNE2 [SIGNOR; PMID 21902831]
110. Phosphorylation at Ser201 by CDK1 [KEA, phosphoELM; PMID 14749395, 9710583]; MAPK12 [PhosphoSite, SIGNOR; PMID 20026657]; CDK2 [phosphoELM]; CDK3 [phosphoELM]; CDK5 [phosphoELM]; CDK10 [phosphoELM]; CDK4 [phosphoELM]; CDK6 [phosphoELM]; CDK7 [phosphoELM]; CDK8 [phosphoELM]; CDK19 [phosphoELM]; CDK11B [phosphoELM]; CDK9 [phosphoELM]; CDK13 [phosphoELM]; CDK12 [phosphoELM]; CDK16 [phosphoELM]; CDK17 [phosphoELM]; CDK18 [phosphoELM]; CDK20 [phosphoELM]
111. Binding partners, no direction known: BHLHE41 [HINT, HPRD; PMID 12657651, 17487425]; ID3 [Cui2007, HINT, HPRD, NetPath, SPIKE, Wang; PMID 8759016, 9242638, 10585876]; ID4 [CancerCellMap, Cui2007, HPRD, NetPath, Wang; PMID 11756408]; JUN [HINT, HPRD, SPIKE; PMID 1310896, 8380166, 16713569]; MYOD1 [DIP, HINT, HPRD; PMID 9184158, 8922385, 9001211, 9862959]; PSMD4 [Cui2007, HPRD, Lit-BM-17, NetPath, SPIKE, Wang; PMID 9235903]; RORA [HPRD, SPIKE; PMID 9862959, 16713569]; RXRA [HPRD, SPIKE; PMID 9692544, 16713569]; SMAD4 [HPRD, SPIKE; PMID 15231748]; SMAD7 [HPRD, SPIKE; PMID 15231748]; SP1 [HPRD, SPIKE; PMID 10082523, 16713569]; SRF [HPRD, Lit-BM-17, SPIKE; PMID 8617811]; TCF4 [HINT, HPRD; PMID 8576241, 8999959]

Intercellular roles and location: intracellular
SIGNOR pathways: NOTCH Signaling; Rhabdomyosarcoma
NetPath pathways: Inhibitor of differentiation (ID)